DUMP biosynthesis in Bifidobacterium adolescentis (strain ATCC 15703 / DSM 20083 / NCTC 11814 / E194a)

Class: Pyrimidine metabolism

Sub-pathway: dUMP from dCTP
Step 1 of 1: dCTP deaminase, dUMP-forming, gene dcd (BAD_1580), UniProt A1A3S8, EC 3.5.4.30
  dCTP + 2 H2O = dUMP + NH4(+) + diphosphate [RHEA:19205]
  Function: Bifunctional enzyme that catalyzes both the deamination of dCTP to dUTP and the hydrolysis of dUTP to dUMP without releasing the toxic dUTP intermediate.
  Evidence for the pathway: by sequence model
